Protein ubiquitination in Drosophila ananassae (Fruit fly)

Class: Protein modification

Member: F-box/SPRY domain-containing protein 1, gene Fsn, UniProt B3MDR0
  Location: Synapse
  Function: Required in the presynaptic motoneuron to down-regulate the levels of wnd and restrain synaptic terminal growth at the neuromuscular junction (NMJ).
  Evidence for the pathway: by similarity
Member: Ubiquitin-conjugating enzyme E2 S, gene GF21161, UniProt B3MQV3, EC 2.3.2.23
  S-ubiquitinyl-[E1 ubiquitin-activating enzyme]-L-cysteine + [E2 ubiquitin-conjugating enzyme]-L-cysteine = [E1 ubiquitin-activating enzyme]-L-cysteine + S-ubiquitinyl-[E2 ubiquitin-conjugating enzyme]-L-cysteine.
  Evidence for the pathway: by sequence model
Member: Kelch-like protein diablo, gene dbo, UniProt B3M9V8
  Function: Probable substrate-specific adapter of an E3 ubiquitin-protein ligase complex which mediates the ubiquitination and subsequent proteasomal degradation of target proteins. May have a role in synapse differentiation and growth (By similarity).
  Evidence for the pathway: by similarity
Member: Protein cereblon, gene ohgt, UniProt B3M1F2
  Location: Nucleus
  Function: Substrate recognition component of a DCX (DDB1-CUL4-X-box) E3 protein ligase complex that mediates the ubiquitination and subsequent proteasomal degradation of target proteins. Has an essential role in mediating growth by negatively regulating insulin signaling. It also has a role in maintaining presynaptic function in the neuromuscular junction synapses of third-instar larvae.
  Evidence for the pathway: by similarity
